Pathway figure: Reciprocal antagonism between the NuA4 complex and the NHEJ machinery: a central regulatory mechanism for repair pathway choice
Paper: Antagonistic relationship of NuA4 with the non-homologous end-joining machinery at DNA damage sites. Salar Ahmad, et al. PLoS Genet. 2021 Sep;17(9):e1009816. PMC8483352, F7
Possible Homo sapiens genes, matched automatically to the figure's text: RAD9A, ATR, TGFBI, RRAD, RPA1, RPA2, RPA3

Caption: Model: While chromatin-bound Rad9 can inhibit NuA4 recruitment and chromatin acetylation to favor repair by NHEJ, recruitment of NuA4 by MRX can lead to acetylation of NHEJ core factors like Nej1 and Yku80. This perturbs the interactions between NHEJ factors, inhibiting NHEJ and enabling resection of DNA ends. As resection produces ssDNA, NuA4 spreads on each side of the break, favoring resection-based repair pathways like HR and SSA. The possible alternate mode of NuA4 recruitment by Lcd1/Ddc2 in specific conditions is also depicted. “Ac” represents acetylation performed by NuA4.
